Janus kinase 3
Class: enzyme
Family: Janus kinase (JakA) family
Genes: human JAK3; mouse Jak3; rat Jak3

Ligands:
- Approved drug: acalabrutinib (inhibitor, inhibition; pIC50 6.0; human; PMID 26641137)
- Approved drug: baricitinib (inhibitor, inhibition; pIC50 6.1; human; PMID 24417533)
- Approved drug: bezacitinib (inhibitor, inhibition; pIC50 7.6; human)
- Approved drug: brepocitinib (inhibitor, inhibition; pIC50 5.2; human; PMID 30113844)
- Approved drug: delgocitinib (inhibitor, inhibition, non-selective; pIC50 7.9; human; PMID 32511913)
- Approved drug: delgocitinib (inhibitor, inhibition; pKi 8.3; human; PMID 25387665)
- Approved drug: fedratinib (inhibitor, inhibition; pIC50 6.0; human; PMID 21106455)
- Approved drug: filgotinib (inhibitor, inhibition; pIC50 6.5; human; PMID 24006460)
- Approved drug: ibrutinib (inhibitor, inhibition; pIC50 7.5; human; PMID 26641137)
- Approved drug: lazertinib (inhibitor, inhibition; pIC50 7.7; human)
- Approved drug: momelotinib (inhibitor, inhibition; pIC50 6.8; human; PMID 19295546)
- Approved drug: momelotinib (inhibitor, inhibition; pIC50 8.2; human; PMID 28188131)
- Approved drug: pacritinib (inhibitor, inhibition; pIC50 6.3; human; PMID 21604762)
- Approved drug: peficitinib (inhibitor, inhibition, family selective; human; PMID 28117214)
- Approved drug: ritlecitinib (inhibitor, inhibition, selective; pIC50 9.5; human)
- Approved drug: ruxolitinib (inhibitor, inhibition; pIC50 6.3; human; PMID 24417533)
- Approved drug: ruxolitinib (inhibitor, inhibition; pIC50 8.5; human; PMID 23061660)
- Approved drug: tofacitinib (inhibitor, inhibition; pIC50 6.7-9.0; human; PMID 21105711, 14593182)
- Approved drug: tofacitinib (inhibitor, inhibition; pIC50 8.2; human; PMID 27572962)
- Approved drug: tofacitinib (inhibitor, inhibition; pIC50 7.3; human; PMID 24417533)
- Approved drug: upadacitinib (inhibitor, inhibition; pIC50 5.6; human)
- AT-9283 (inhibitor, inhibition; pIC50 9.0; human; PMID 19143567)
- AZD1480 (inhibitor, inhibition; pIC50 5.4; human; PMID 18775810)
- BMS-911543 (inhibitor, inhibition; pIC50 7.1; human; PMID 22015772)
- CEE321 (inhibitor, inhibition, family selective; pIC50 7.2; human; PMID 36657024)
- CEP-33779 (inhibitor, inhibition; pIC50 6.8; human; PMID 22594690)
- GDC-0214 (inhibitor, inhibition; pKi 7.7; human; PMID 30463918)
- JAK inhibitor 17b (inhibitor, inhibition; pIC50 8.8; human; PMID 30460842)
- JAK inhibitor 20a (inhibitor, inhibition; pIC50 6.9; human; PMID 30460842)
- JAK inhibitor I (inhibitor, inhibition; pIC50 8.3; human; PMID 11934592)
- JAK3 inhibitor 32 (inhibitor, inhibition, selective; pIC50 8.0; human; PMID 30423248)
- JAK3 inhibitor 34 (inhibitor, inhibition, selective; pIC50 7.3; human; PMID 30423248)
- JAK3 inhibitor II (inhibitor, inhibition; pIC50 5.7; human; PMID 18094329)
- JAK3 inhibitor IV (inhibitor, inhibition; pIC50 7.1; human; PMID 10741557)
- LASW1393 (inhibitor, inhibition; pIC50 8.5; human; PMID 31609613)
- NIK inhibitor 12f (inhibitor, inhibition; pIC50 6.1; human; PMID 32479083)
- PF-06263276 (inhibitor, inhibition; pIC50 7.2; human; PMID 27983835)
- PF-956980 (inhibitor, inhibition, non-selective; pIC50 8.6; human; PMID 32352776)
- PRN694 (inhibitor, inhibition; pIC50 7.5; human; PMID 25593320)
- SAR-20347 (inhibitor, inhibition; pIC50 5.8; human; PMID 25156366)
- SDC-1801 (inhibitor, inhibition; pIC50 6.7; human)
- XL019 (inhibitor, inhibition; pIC50 6.7; human; PMID 23127890)
- abivertinib (inhibitor, inhibition; pIC50 10.1; human; PMID 27573423)
- cerdulatinib (inhibitor, inhibition, non-selective; pIC50 8.1; human; PMID 25253883)
- compound 13ac [PMID: 33256400] (inhibitor, inhibition; pIC50 7.0; human; PMID 33256400)
- compound 19a [PMID: 24359159] (inhibitor, inhibition; pIC50 6.7; human; PMID 24359159)
- compound 1d [PMID: 21493067] (inhibitor, inhibition; pIC50 7.8; human; PMID 21493067)
- compound 2 [PMID: 15546730] (inhibitor, inhibition; pIC50 8.2; human; PMID 15546730)
- compound 25ap [PMID: 37796543] (inhibitor, inhibition; pIC50 7.0; human; PMID 37796543)
- compound 30 [PMID: 37057760] (inhibitor, inhibition; pIC50 6.0; human; PMID 37057760)
- compound 8l [PMID: 36053746] (inhibitor, inhibition; pIC50 7.3; human; PMID 36053746)
- decernotinib (inhibitor, inhibition; pIC50 7.1; human; PMID 24417533)
- decernotinib (inhibitor, inhibition, selective; pIC50 8.9; human; PMID 24417533)
- embricitinib (inhibitor, inhibition; pIC50 8.5; human)
- faronoltinib (inhibitor, inhibition; pIC50 7.4; human; PMID 31670517)
- gandotinib (inhibitor, inhibition; pIC50 7.3; human; PMID 23584399)
- ilginatinib (inhibitor, inhibition; pIC50 7.4; human; PMID 22829185)
- izencitinib (inhibitor, inhibition; pKi 7.0-9.0; human)
- lepzacitinib (inhibitor, inhibition; pIC50 8.0; human)
- lorpucitinib (inhibitor, inhibition; pIC50 7.0; human)
- mivavotinib (inhibitor, inhibition; pIC50 6.9; human; PMID 27839918)
- modzatinib (inhibitor, inhibition; pIC50 9.3; human; PMID 40023606)
- nezulcitinib (inhibitor, inhibition; pKi 10.2; human)
- oclacitinib (inhibitor, inhibition; pIC50 7.0; human)
- poseltinib (inhibitor, inhibition; pIC50 7.3; human)
- solcitinib (inhibitor, inhibition; pIC50 6.4; human)
- vexicitinib (inhibitor, inhibition; pIC50 8.8; human)
- SJ988497 (binding; pKd 8.9; human; PMID 34110416)